Regulon: ppsR regulon
Species: Bacillus subtilis 168
Database: CoryneRegNet 7
Regulator gene: BSU_25240, bifunctional ADP-dependent kinase-Pi-dependent pyrophosphorylase / positive regulator of gluconeogenesis

Targets (1):
Operon starting at BSU_25250
  - ccpN (BSU_25250), negative regulator of gluconeogenesis: experimental (DBTBS), PMID 15720552
